Organism: Mus musculus
Source: PhosphoSitePlus regulatory sites

Modified sites with a known effect (3):
- S232 phosphorylation: MVYLVNLsEKDYIRK | function: protein stabilization; molecular association, regulation; ubiquitination; intracellular localization | protein binding: IMPA1 (induced) | note: inhibits ubiquitination | PMID 36481055
- Y236 phosphorylation: VNLSEKDyIRKKNKW | function: protein stabilization; molecular association, regulation; ubiquitination; intracellular localization | protein binding: IMPA1 (induced) | note: inhibits ubiquitination | PMID 36481055
- T325 phosphorylation: AWTIRKGtKAPQAAG | function: protein stabilization; molecular association, regulation; ubiquitination; enzymatic activity, altered | process: transcription, induced | other binding: DNA (induced) | note: inhibits ubiquitination | PMID 36481055

Protein: Ola1 (Obg-like ATPase 1)
Protein type: EC 3.6.3.-; Hydrolase; Nucleolus
UniProt: Q9CZ30
